SAM-dependent hydroxylase
KEGG ortholog K15958
Symbol: rdmB

Reactions catalysed
  15-Demethoxy-epsilon-rhodomycin + Oxygen + 2 Glutathione <=> beta-Rhodomycin + CO2 + H2O + Glutathione disulfide (R09338)

Pathways
  Biosynthesis of type II polyketide products (map01057)
  Biosynthesis of secondary metabolites (map01110)

References
  Jansson A et al. Aclacinomycin 10-hydroxylase is a novel substrate-assisted hydroxylase requiring S-adenosyl-L-methionine as cofactor. J Biol Chem 280:3636-44 (2005) PMID:15548527
